3alpha(S)-strictosidine biosynthesis in Catharanthus roseus (Madagascar periwinkle) (Vinca rosea)

Class: Alkaloid biosynthesis

Sub-pathway: 3alpha(S)-strictosidine from secologanin and tryptamine
Step 1 of 1: Strictosidine synthase, gene STR1, UniProt P18417, EC 3.5.99.13
  3alpha(S)-strictosidine + H2O = secologanin + tryptamine [RHEA:15013]
  Location: Vacuole
  Function: Catalyzes the stereospecific condensation of tryptamine with secologanin to form strictosidine, the key intermediate of indole alkaloid biosynthesis.
